MNXR153406: precorrin-2 cobaltochelatase

Reaction: Precorrin 2 (MNXM1372007) + Co(2+) (MNXM90960) = 3 H(+) (MNXM1) + cobalt-dihydrosirohydrochlorin (MNXM499659)
Mass and charge balanced.
Compounds:
- Precorrin 2 (MNXM1372007; seedM:cpd01620), C42H40N4O16, charge -8, SMILES C[C@@]1(CC(=O)[O-])C2=NC(=CC3=N/C(=C\C4=C(CC(=O)[O-])C(CCC(=O)[O-])=C(CC5=C(CCC(=O)[O-])C(CC(=O)[O-])=C(C2)N5)N4)[C@@H](CCC(=O)[O-])[C@]3(C)CC(=O)[O-])[C@H]1CCC(=O)[O-]
- Co(2+) (MNXM90960; chebi:48828), Co, charge 2, SMILES [Co+2]
- H(+) (MNXM1; mnx:PROTON), H, charge 1, SMILES [H+]
- cobalt-dihydrosirohydrochlorin (MNXM499659; seedM:cpd25539), C42H37CoN4O16, charge -9, SMILES C[C@@]1(CC(=O)[O-])C2=CC3=[N+]4C(=CC5=C(CC(=O)[O-])C(CCC(=O)[O-])=C6CC7=C(CCC(=O)[O-])C(CC(=O)[O-])=C8C=C([C@H]1CCC(=O)[O-])N2[Co-2]4(N87)N56)[C@@](C)(CC(=O)[O-])[C@@H]3CCC(=O)[O-]

The same reaction in each source database:
- ModelSEED rxn37794 (precorrin-2 cobaltochelatase; RXN-8759.d): Co2+ + Precorrin 2 = 4 H+ + cobalt-dihydrosirohydrochlorin
